4-hydroxy-3-(4-(2-hydroxyphenyl)phenyl)-6-oxo-7H-thieno(2,3-b)pyridine-5-carbonitrile
Rattus norvegicus, Comparative Toxicogenomics Database, MeSH C512408

Interactions in context:
- 4-hydroxy-3-(4-(2-hydroxyphenyl)phenyl)-6-oxo-7H-thieno(2,3-b)pyridine-5-carbonitrile inhibits the reaction [Dihydroxyacetone results in increased expression of PKLR mRNA] (PMID 31974165)
- 4-hydroxy-3-(4-(2-hydroxyphenyl)phenyl)-6-oxo-7H-thieno(2,3-b)pyridine-5-carbonitrile inhibits the reaction [Glucose results in increased expression of PKLR mRNA] (PMID 31974165)

Effects on cell and tissue processes:
- [4-hydroxy-3-(4-(2-hydroxyphenyl)phenyl)-6-oxo-7H-thieno(2,3-b)pyridine-5-carbonitrile results in increased positive regulation of peptidyl-threonine phosphorylation] which results in increased AMP-activated protein kinase activity, in Liver, Hepatocytes, Cells, Cultured (PMID 31974165)
- 4-hydroxy-3-(4-(2-hydroxyphenyl)phenyl)-6-oxo-7H-thieno(2,3-b)pyridine-5-carbonitrile results in decreased canonical glycolysis, in Liver, Hepatocytes, Cells, Cultured (PMID 31974165)
- [4-hydroxy-3-(4-(2-hydroxyphenyl)phenyl)-6-oxo-7H-thieno(2,3-b)pyridine-5-carbonitrile results in decreased canonical glycolysis] which affects lactate biosynthetic process, in Liver, Hepatocytes, Cells, Cultured (PMID 31974165)
- 4-hydroxy-3-(4-(2-hydroxyphenyl)phenyl)-6-oxo-7H-thieno(2,3-b)pyridine-5-carbonitrile promotes the reaction [Dihydroxyacetone results in increased glucose 6-phosphate metabolic process], in Liver, Hepatocytes, Cells, Cultured (PMID 31974165)
- 4-hydroxy-3-(4-(2-hydroxyphenyl)phenyl)-6-oxo-7H-thieno(2,3-b)pyridine-5-carbonitrile promotes the reaction [[Dihydroxyacetone results in increased glucose 6-phosphate metabolic process] which results in increased abundance of Glucose-6-Phosphate], in Liver, Hepatocytes, Cells, Cultured (PMID 31974165)
- 4-hydroxy-3-(4-(2-hydroxyphenyl)phenyl)-6-oxo-7H-thieno(2,3-b)pyridine-5-carbonitrile promotes the reaction [[Glucose co-treated with S 4048] results in increased glucose 6-phosphate metabolic process], in Liver, Hepatocytes, Cells, Cultured (PMID 31974165)
- 4-hydroxy-3-(4-(2-hydroxyphenyl)phenyl)-6-oxo-7H-thieno(2,3-b)pyridine-5-carbonitrile promotes the reaction [[[Glucose co-treated with S 4048] results in increased glucose 6-phosphate metabolic process] which results in increased abundance of Glucose-6-Phosphate], in Liver, Hepatocytes, Cells, Cultured (PMID 31974165)
- 4-hydroxy-3-(4-(2-hydroxyphenyl)phenyl)-6-oxo-7H-thieno(2,3-b)pyridine-5-carbonitrile promotes the reaction [Glucose results in increased glucose 6-phosphate metabolic process], in Liver, Hepatocytes, Cells, Cultured (PMID 31974165)
- 4-hydroxy-3-(4-(2-hydroxyphenyl)phenyl)-6-oxo-7H-thieno(2,3-b)pyridine-5-carbonitrile promotes the reaction [[Glucose results in increased glucose 6-phosphate metabolic process] which results in increased abundance of Glucose-6-Phosphate], in Liver, Hepatocytes, Cells, Cultured (PMID 31974165)
- 4-hydroxy-3-(4-(2-hydroxyphenyl)phenyl)-6-oxo-7H-thieno(2,3-b)pyridine-5-carbonitrile results in decreased glucose 6-phosphate metabolic process, in Liver, Hepatocytes, Cells, Cultured (PMID 31974165)
- [4-hydroxy-3-(4-(2-hydroxyphenyl)phenyl)-6-oxo-7H-thieno(2,3-b)pyridine-5-carbonitrile results in decreased glucose 6-phosphate metabolic process] which results in decreased abundance of Glucose-6-Phosphate, in Liver, Hepatocytes, Cells, Cultured (PMID 31974165)
- 4-hydroxy-3-(4-(2-hydroxyphenyl)phenyl)-6-oxo-7H-thieno(2,3-b)pyridine-5-carbonitrile promotes the reaction [[Dihydroxyacetone co-treated with S 4048] results in increased glucose metabolic process], in Liver, Hepatocytes, Cells, Cultured (PMID 31974165)
- 4-hydroxy-3-(4-(2-hydroxyphenyl)phenyl)-6-oxo-7H-thieno(2,3-b)pyridine-5-carbonitrile promotes the reaction [[[Dihydroxyacetone co-treated with S 4048] results in increased glucose metabolic process] which results in increased abundance of Glucose], in Liver, Hepatocytes, Cells, Cultured (PMID 31974165)
- 4-hydroxy-3-(4-(2-hydroxyphenyl)phenyl)-6-oxo-7H-thieno(2,3-b)pyridine-5-carbonitrile promotes the reaction [[[Dihydroxyacetone co-treated with S 4048] results in increased glucose metabolic process] which results in increased abundance of Glucose-6-Phosphate], in Liver, Hepatocytes, Cells, Cultured (PMID 31974165)
- 4-hydroxy-3-(4-(2-hydroxyphenyl)phenyl)-6-oxo-7H-thieno(2,3-b)pyridine-5-carbonitrile results in decreased glycolytic process through glucose-6-phosphate, in Liver, Hepatocytes, Cells, Cultured (PMID 31974165)
- 4-hydroxy-3-(4-(2-hydroxyphenyl)phenyl)-6-oxo-7H-thieno(2,3-b)pyridine-5-carbonitrile inhibits the reaction [[Glucose co-treated with S 4048] results in increased positive regulation of glycolytic process], in Liver, Hepatocytes, Cells, Cultured (PMID 31974165)
- 4-hydroxy-3-(4-(2-hydroxyphenyl)phenyl)-6-oxo-7H-thieno(2,3-b)pyridine-5-carbonitrile inhibits the reaction [[[Glucose co-treated with S 4048] results in increased positive regulation of glycolytic process] which results in increased abundance of Glyceraldehyde 3-Phosphate metabolite], in Liver, Hepatocytes, Cells, Cultured (PMID 31974165)
- 4-hydroxy-3-(4-(2-hydroxyphenyl)phenyl)-6-oxo-7H-thieno(2,3-b)pyridine-5-carbonitrile results in increased positive regulation of peptidyl-threonine phosphorylation, in Liver, Hepatocytes, Cells, Cultured (PMID 31974165)
